# 2-aminoethanethiol dioxygenase (gene ADO, UniProt Q96SZ5, HMDBP08667, locus 10q21.3); also called Cysteamine dioxygenase

Organism: Homo sapiens
EC: 1.13.11.19
General function: Involved in cysteamine dioxygenase activity
Domains: DUF1637 (PF07847)

## Reactions
Cysteamine + Oxygen = Hypotaurine (experimental data; R02467)

## Pathways
Taurine and Hypotaurine Metabolism (SMP00021); Taurine and hypotaurine metabolism (map00430)

## Associated metabolites
Fe2+; Hypotaurine; Cysteamine; Oxygen

## Gene Ontology
Cellular component: mitochondrion
Function: oxidoreductase activity, acting on single donors with incorporation of molecular oxygen; cysteamine dioxygenase activity; oxidoreductase activity, acting on single donors with incorporation of molecular oxygen, incorporation of two atoms of oxygen; oxidoreductase activity; catalytic activity
Molecular function: metal ion binding; cysteamine dioxygenase activity
Process: oxidation reduction; metabolic process

## References
PMID 14702039, PMID 15489334, PMID 15164054, PMID 17581819